Complex: Cdk5-c-Abl-Cables complex
Species: Mus musculus
Database: CORUM
Description: Data suggest that Cables and Cdk5 tyrosine phosphorylation are involved in axon growth regulation.
Functions: protein phosphorylation; nervous system development; neuron projection development
Purification: coimmunoprecipitation
Reference: PMID 10896159

Subunits (3):
- Abl1 (Abl proto-oncogene 1, non-receptor tyrosine kinase): Tyrosine-protein kinase ABL1
- Cables1 (CDK5 and Abl enzyme substrate 1): CDK5 and ABL1 enzyme substrate 1
- Cdk5 (cyclin dependent kinase 5): Cyclin-dependent-like kinase 5
